Pathway figure: Proposed pathway of TGFB2–TLR4 signaling crosstalk in the glaucomatous TM
Paper: Crosstalk Between Transforming Growth Factor Beta-2 and Toll-Like Receptor 4 in the Trabecular Meshwork. Humberto Hernandez, et al. Invest Ophthalmol Vis Sci. 2017 Mar;58(3):1811-1823. PMC5374883, Figure 11
Possible Homo sapiens genes, matched automatically to the figure's text: TLR4, MYD88, BAMBI

Caption: Proposed pathway of TGFβ2–TLR4 signaling crosstalk in the glaucomatous TM. TLR4 is activated by endogenous ligands known as DAMPs, which are produced in response to cell damage and increased ECM production and accumulation. TLR4 signals through the MyD88/NFκB signaling pathway, leading to downregulation of BAMBI and uninhibited TGFβ2 signaling. The increased TGFβ2 signaling leads to an increase in DAMP and ECM production, which can further activate TLR4. The feed-forward loop produced by TGFβ2-TLR4 signaling leads to progressive fibrosis in the TM.
